Automatic matches of the figure's words to Homo sapiens gene names (unchecked): TLR2, TLR4, TLR9, MYD88, IRAK4, NLRP3, AIM2, TRAF6

Caption: Innate immune system in pneumococcal meningitis infection. The majority of TLRs utilize a common intracellular adapter protein known as myeloid differentiation factor 88 (MyD88): it activates IRAK, which is phosphorylated and dissociated from MyD88. Thus, it interacts with the tumor necrosis factor receptor-associated factor 6 dependent signaling pathway (TRAF6). TRAF6 stimulates to the transforming growth factor β-activated kinase (TAK1). TAK1 activates the IKK (Inhibitor of IκB kinase), resulting in the destruction of IkB and subsequently, NF-κB activation resulting in the nuclear translocation of NF-κB. This cascade provides a link to NF-κB-inducing kinase, resulting in the nuclear translocation of NF-κB, which induces the production of cytokines, chemokines, and others proinflammatory molecules in response to bacterial stimuli.
Paper: Role of Oxidative Stress in the Pathophysiology of Pneumococcal Meningitis. Tatiana Barichello, et al. Oxid Med Cell Longev. 2013;2013:371465. PMC3665263, F2
Pathway figure: Innate immune system in pneumococcal meningitis infection
